tropisetron
Type: synthetic organic, approved drug

Targets:
- 5-HT3A [HTR3A] (antagonist, selective; pKi 8.5-8.8; human; PMID 7565620, 9463477)
- 5-HT4 receptor [HTR4] (antagonist; pKi 6.3-7.1; human; PMID 9349523, 11218067)
- 5-HT4 receptor [Htr4] (antagonist; pKi 6.8; rat; PMID 8813606)
- 5-HT4 receptor [Htr4] (antagonist; pKi 7.1; mouse; PMID 8946946)
- Glycine Receptor (All subtypes) (antagonist; pIC50 4.1; human; PMID 10428078, 17181559)
- Glycine Receptor (All subtypes) (subunit-specific, potentiation; α1β, α2β , α1, no effect on α2; PMID 10999946)
- glycine receptor α1 subunit [GLRA1] (antagonist, selective; pKi 4.1; human)
- glycine receptor α2 subunit [GLRA2] (antagonist, selective; pKi 4.9; human)
- glycine receptor β subunit [GLRB] (antagonist, selective; pKi 5.3; human; when co-expressed with the α2 subunit)